Reaction: 3-hydroxy-L-kynurenine:2-oxoglutarate aminotransferase
KEGG reaction R04171

Equation:
3-Hydroxy-L-kynurenine + 2-Oxoglutarate <=> 4-(2-Amino-3-hydroxyphenyl)-2,4-dioxobutanoate + L-Glutamate

Compounds:
* L-Glutamate (C00025, C5H9NO4)
* 2-Oxoglutarate (C00026, C5H6O5)
* 3-Hydroxy-L-kynurenine (C03227, C10H12N2O4)
* 4-(2-Amino-3-hydroxyphenyl)-2,4-dioxobutanoate (C05645, C10H9NO5)

Substrate-product pairs:
* L-Glutamate / 2-Oxoglutarate (RC00006)
* 3-Hydroxy-L-kynurenine / 4-(2-Amino-3-hydroxyphenyl)-2,4-dioxobutanoate (RC00006)

Pathways:
* Tryptophan metabolism (map00380)

Enzymes:
* kynurenine---oxoglutarate transaminase (EC 2.6.1.7)

Orthologs:
* kynurenine---oxoglutarate transaminase / cysteine-S-conjugate beta-lyase / glutamine---phenylpyruvate transaminase (CCBL, K00816): human KYAT3, KYAT1
* kynurenine/2-aminoadipate aminotransferase (AADAT, KAT2, K00825): human AADAT
* kynurenine aminotransferase (BNA3, K14264): budding yeast BNA3

Comment:
* the first step of two-step reaction (see R04171+R03954)

Cross-references:
* RHEA: 65891
